Relations of Homo sapiens PCDHGA3 in Comparative Toxicogenomics Database, through Pathway Commons
Gene-to-gene relations here were derived automatically, often by joining two papers through a shared chemical. They need not mean that one gene acts on the other.

PCDHGA3 has its expression controlled by INS [PMID 28628672].
PCDHGA3 is affected by 3-isobutyl-1-methyl-7H-xanthine [PMID 28628672]; 4,4'-sulfonyldiphenol [PMID 28628672]; S-(1,2-dichlorovinyl)-L-cysteine [PMID 35811015]; aflatoxin B1 [PMID 27153756]; amosite asbestos [PMID 29626692]; arsenite(3-) [PMID 23974009]; bisphenol F [PMID 28628672]; crocidolite asbestos [PMID 29626692]; dexamethasone [PMID 28628672]; doxorubicin [PMID 29803840]; indometacin [PMID 28628672]; lipopolysaccharide [PMID 35811015]; methotrexate [PMID 24449571]; progesterone [PMID 18070364]; raloxifene hydrochloride [PMID 19429434]; valproic acid [PMID 29154799].